A glycan

Properties:
  Mass: 1580.4 (Cer)
  Composition: (Gal)3 (GalNAc)1 (Glc)1 (LFuc)1 (Neu5Ac)2 (Cer)1

This glycan is IV3Gala,IV2Fuc,II3(NeuAc)2-Gg4-Cer.
KEGG glycan G01803
Also called: (Gal)3 (GalNAc)1 (Glc)1 (LFuc)1 (Neu5Ac)2 (Cer)1

Cross-references:
  CCSD
  GlyTouCan: G72557NR
  JCGGDB: JCGG-STR014570
  LipidBank: GSG1222
